MNXR143345: RE3474

Reaction: 20-hydroxy-5S-HETE (MNXM164163) + NADP(+) (MNXM5) + H2O (WATER) = H(+) (MNXM1) + O2 (MNXM735438) + NADPH (MNXM738702) + (5S)-hydroxy-(6E,8Z,11Z,14Z)-eicosatetraenoate (MNXM739655)
Mass and charge balanced.
Compounds:
- 20-hydroxy-5S-HETE (MNXM164163; biggM:CE5815), C20H31O4, charge -1, SMILES O=C([O-])CCC[C@@H](O)C=CC=CCC=CCC=CCCCCCO
- NADP(+) (MNXM5; chebi:58349), C21H25N7O17P3, charge -3, SMILES NC(=O)C1=CC=C[N+]([C@@H]2O[C@H](COP(=O)([O-])OP(=O)([O-])OC[C@H]3O[C@@H](N4C=NC5=C4N=CN=C5N)[C@H](OP(=O)([O-])[O-])[C@@H]3O)[C@@H](O)[C@H]2O)=C1
- H2O (WATER; mnx:WATER), H2O, charge 0, SMILES [H]O[H]
- H(+) (MNXM1; mnx:PROTON), H, charge 1, SMILES [H+]
- O2 (MNXM735438; chebi:15379), O2, charge 0, SMILES O=O
- NADPH (MNXM738702; chebi:57783), C21H26N7O17P3, charge -4, SMILES NC(=O)C1=CN([C@@H]2O[C@H](COP(=O)([O-])OP(=O)([O-])OC[C@H]3O[C@@H](N4C=NC5=C4N=CN=C5N)[C@H](OP(=O)([O-])[O-])[C@@H]3O)[C@@H](O)[C@H]2O)C=CC1
- (5S)-hydroxy-(6E,8Z,11Z,14Z)-eicosatetraenoate (MNXM739655; chebi:90632), C20H31O3, charge -1, SMILES CCCCC/C=C\C/C=C\C/C=C\C=C\[C@@H](O)CCCC(=O)[O-]

The same reaction in each source database:
- BiGG RE3474C (RE3474): H2O H2O + Nicotinamide adenine dinucleotide phosphate + 20-hydroxy-5S-HETE = H+ + Nicotinamide adenine dinucleotide phosphate - reduced + O2 O2 + 5(S)-HETE
- BiGG RE3474R (RE3474): H2O H2O + Nicotinamide adenine dinucleotide phosphate + 20-hydroxy-5S-HETE = H+ + Nicotinamide adenine dinucleotide phosphate - reduced + O2 O2 + 5(S)-HETE
